distearoyl phosphatidate (cpd26148) in ModelSEED biochemistry

formula C39H75O8P, charge -2, mass 704.0; SMILES CCCCCCCCCCCCCCCCCC(=O)OC[C@H](COP(=O)([O-])[O-])OC(=O)CCCCCCCCCCCCCCCCC; InChIKey YFWHNAWEOZTIPI-DIPNUNPCSA-L

Synonyms: (2R)-2,3-bis(octadecanoyloxy)propyl phosphate; (2R)-2,3-bis(stearoyloxy)propyl phosphate; 1,2-dioctadecanoyl-sn-glycero-3-phosphate; 1,2-distearoyl-sn-glycerol-3-phosphate(2-); 1-stearoyl-2-stearoyl-sn-glycerol 3-phosphate; distearoyl phosphatidic acid

MetaCyc CPD0-1423; ChEBI 82921

Formed in:
- H2O [inside] + ATP [inside] + distearoyl phosphatidate [inside] => ADP [inside] + Phosphate [inside] + H+ [inside] + distearoyl phosphatidate [outside] (rxn18344, EC 3.6.3.1)
- strcoa + 1-octadecanoyl-sn-glycerol 3-phosphate <=> CoA + distearoyl phosphatidate (rxn37219, EC 2.3.1.51)
- H+ + Stearoyl-[acyl-carrier protein] + 1-octadecanoyl-sn-glycerol 3-phosphate <=> ACP + distearoyl phosphatidate (rxn41635)
Consumed in:
- CTP + H+ + distearoyl phosphatidate <=> PPi + CDP-1,2-dioctadecanoylglycerol (rxn36659, EC 2.7.7.41)
- H2O + distearoyl phosphatidate => Phosphate + 1,2-dioctadecanoyl-sn-glycerol (rxn50175)